S-Adenosylhomocysteine
Mus musculus, Comparative Toxicogenomics Database, MeSH D012435

S-Adenosylhomocysteine results in increased expression of protein:
- Bace1, Psen1 (PMID 19635394)
- App (PMID 22064374)
- Mmp2 (PMID 19770485)

S-Adenosylhomocysteine results in decreased methylation of promoter:
- App, Psen1 (PMID 19635394)
- Ogg1 (PMID 22064374)

S-Adenosylhomocysteine results in decreased expression of protein:
- Ogg1 (PMID 22064374)
- Timp2 (PMID 19770485)

S-Adenosylhomocysteine results in decreased activity of protein:
- Dnmt1 (PMID 22064374)

S-Adenosylhomocysteine results in increased expression of mRNA:
- Mmp2 (PMID 19770485)

S-Adenosylhomocysteine results in decreased expression of mRNA:
- Ogg1 (PMID 22064374)

Interactions in context:
- AHR protein results in increased abundance of S-Adenosylhomocysteine (PMID 29416063)
- PEMT protein promotes the reaction [AHR protein results in increased abundance of S-Adenosylhomocysteine] (PMID 29416063)
- Betaine inhibits the reaction [S-Adenosylhomocysteine results in decreased methylation of APP promoter] (PMID 19635394)
- Betaine inhibits the reaction [S-Adenosylhomocysteine results in increased expression of and results in increased cleavage of APP protein] (PMID 19635394)
- S-Adenosylhomocysteine results in increased expression of and results in increased cleavage of APP protein (PMID 19635394)
- ATP7B protein mutant form results in increased abundance of S-Adenosylhomocysteine (PMID 22945834)
- S-Adenosylhomocysteine inhibits the reaction [DNMT1 protein binds to OGG1 promoter] (PMID 22064374)
- FGF19 protein results in decreased abundance of S-Adenosylhomocysteine (PMID 29416063)
- U 0126 inhibits the reaction [S-Adenosylhomocysteine results in increased expression of MMP2 protein] (PMID 19770485)
- NR0B2 protein results in decreased abundance of S-Adenosylhomocysteine (PMID 29416063)
- Betaine inhibits the reaction [S-Adenosylhomocysteine results in decreased expression of OGG1 protein] (PMID 22064374)
- Betaine inhibits the reaction [S-Adenosylhomocysteine results in decreased methylation of OGG1 promoter] (PMID 22064374)
- Betaine inhibits the reaction [S-Adenosylhomocysteine results in decreased methylation of PSEN1 promoter] (PMID 19635394)
- SLC19A1 protein affects the abundance of S-Adenosylhomocysteine (PMID 15705887)

Effects on cell and tissue processes:
- [Doxorubicin affects amino acid metabolic process] which results in increased abundance of S-Adenosylhomocysteine, in Heart (PMID 36100043)
- [GW 4064 results in increased one-carbon metabolic process] which results in decreased abundance of S-Adenosylhomocysteine, in Liver (PMID 29416063)
- NR0B2 protein promotes the reaction [[GW 4064 results in increased one-carbon metabolic process] which results in decreased abundance of S-Adenosylhomocysteine], in Liver (PMID 29416063)
- [[Streptozocin co-treated with Dietary Fats] affects one-carbon metabolic process] which results in increased abundance of S-Adenosylhomocysteine, in Liver (PMID 29127188)
- [[Streptozocin co-treated with Dietary Fats] affects one-carbon metabolic process] which results in increased abundance of S-Adenosylhomocysteine, in Plasma (PMID 29127188)
- [triptolide affects regulation of metabolic process] which results in increased abundance of S-Adenosylhomocysteine, in Liver (PMID 32835833)
- [Diquat affects ribonucleoside metabolic process] which results in decreased abundance of S-Adenosylhomocysteine, in Kidney (PMID 36851058)
- [[APOE protein affects the susceptibility to Dietary Fats] which affects S-adenosylhomocysteine metabolic process] which affects the abundance of S-Adenosylhomocysteine, in Plasma (PMID 28475147)
